Muscimol
Meriones unguiculatus, Comparative Toxicogenomics Database, MeSH D009118

Muscimol results in increased expression of protein:
- P2RX2, P2RX4 (PMID 12941474)

Muscimol results in increased expression of mRNA:
- P2RX4 (PMID 12941474)
